A drug

Properties
  Formula: C20H30O2
  Exact mass: 302.2246
  Mol weight: 302.45

Efficacy
  Anabolic, Androgen receptor agonist

Targets
  NR3C4 (AR)

Class
  Hormonal agent
  DG01590  Androgen receptor agonist
  DG01605  Anabolic steroid

This drug is Norethandrolone (INN).
KEGG drug D07127

Classification
  Anatomical Therapeutic Chemical (ATC) classification > A ALIMENTARY TRACT AND METABOLISM > A14 ANABOLIC AGENTS FOR SYSTEMIC USE > A14A ANABOLIC STEROIDS > A14AA Androstan derivatives > A14AA09 Norethandrolone
  Drug groups > Hormonal agent > DG01590  Androgen receptor agonist > DG01605  Anabolic steroid
  Target-based classification of drugs > Nuclear receptors > Estrogen like receptors > 3-Ketosteroid receptor > NR3C4 (AR)

Comment
  Estrene derivative
  ATC code: A14AA09

Cross-references
  CAS: 52-78-8
  PubChem: 51091466
  LigandBox: D07127
  J-GLOBAL: J4.135A
